Organism: Bos taurus
Source: CORUM 5.0

Subunits:
1. PDE6A
2. PDE6B
3. PDE6G

Complex: PDE6A-PDE6B-PDE6G complex